Complex: KIF5A-ZFYVE27 complex
Species: Homo sapiens
Database: CORUM
Description: Protrudin is a membrane protein that regulates polarized vesicular trafficking in neurons (PMID:24668814). It serves as an adaptor molecule that connects KIF5 and its cargoes in vesicular transport during process formation. Protrudin facilitated the interaction of KIF5 with Rab11, VAP-A and -B, Surf4, and RTN3, suggesting that protrudin serves as an adaptor protein and that the protrudin-KIF5 complex contributes to the transport of these proteins in neurons. Gene name synonyms are KIF5A/SPG10.
Synonyms: Protrudin-NKHC1 complex; SPG10-SPG33 complex
Functions: endoplasmic reticulum; vesicle-mediated transport; endoplasmic reticulum tubular network formation; endoplasmic reticulum tubular network maintenance
Disease: The protrudin gene (ZFYVE27) is mutated in a subset of individuals with hereditary spastic paraplegia (HSP), and protrudin is therefore also referred to as spastic paraplegia 33 (SPG33). It is suggested that protrudin contributes to the regulation of ER morphology and function, and that its deregulation by mutation is a causative defect in HSP (PMID:24668814).
Cell line: HEK293T cells; HeLa cells
Purification: coimmunoprecipitation; far western blotting
Reference: PMID 21976701

Subunits (2):
- KIF5A (kinesin family member 5A): Kinesin heavy chain isoform 5A
- ZFYVE27 (zinc finger FYVE-type containing 27): Protrudin
